Glutathione biosynthesis in Bordetella bronchiseptica (strain ATCC BAA-588 / NCTC 13252 / RB50) (Alcaligenes bronchisepticus)

Class: Sulfur metabolism

Sub-pathway: glutathione from L-cysteine and L-glutamate
Step 1 of 2: Glutamate--cysteine ligase, gene gshA (BB4560), UniProt Q7WES2, EC 6.3.2.2
  L-cysteine + L-glutamate + ATP = gamma-L-glutamyl-L-cysteine + ADP + phosphate + H(+) [RHEA:13285]
  Evidence for the pathway: by sequence model
Step 2 of 2: Glutathione synthetase, gene gshB (BB2152), UniProt Q7WKF5, EC 6.3.2.3
  gamma-L-glutamyl-L-cysteine + glycine + ATP = glutathione + ADP + phosphate + H(+) [RHEA:13557]
  Cofactors: Mg(2+), Mn(2+)
  Evidence for the pathway: by sequence model
